MNXR205089: reaction in the MetaNetX namespace

Reaction: (11E)-octadecenoyl-CoA + sn-glycerol 3-phosphate = CoA + 1-(11E-octadecenoyl)-sn-glycero-3-phosphate
Mass and charge balanced.

The same reaction in each source database:
- VMH HMR_0501: Glycerol 3-phosphate + vaccenyl coenzyme A => Coenzyme A + 1-Acylglycerol-3P-Cis-Vac
